Pathway figure: Potential mechanisms of estrogen-mediated signaling through estrogen receptor (ESR) and G protein-coupled receptor 30 (GPR30)
Paper: New insights into the molecular mechanisms underlying effects of estrogen on cholesterol gallstone formation. Helen H. Wang, et al. Biochim Biophys Acta. ;1791(11):1037-1047. PMC2756670, F3
Automatic matches of the figure's words to Homo sapiens gene names (unchecked): HBEGF, EGFR, SRC
Automatic matches of the figure's words to Mus musculus gene names (unchecked): Hbegf, Egfr, Src, oh

Caption: The potential mechanisms of estrogen-mediated signaling through estrogen receptor (ESR) and G protein-coupled receptor 30 (GPR30). Estrogen plays a role in the regulation of cellular functions through two signaling pathways previously broadly classified as “genomic” and “nongenomic”. More recently, the FASEB steroid signaling work group suggested that “nuclear-initiated steroid signaling” and “membrane-initiated steroid signaling” are more appropriate terminologies. The nuclear-initiated signaling of estrogen via ESR1 and ESR2, i.e., the “classical” signaling pathway of estrogen, exert diverse effects on a variety of tissues that involves gene stimulation as well as gene repression. Estrogen is freely cell permeable, passively diffusing into the cell to act as a transcription factor by binding to its receptor, ESR1 and ESR2, which causes a change in receptor tertiary and quaternary structure to form the active complex. The active complex then bound a unique DNA sequence known as the estrogen response elements (ERE) on the DNA upstream from estrogen responsive genes, i.e., in estrogen responsive gene promoters. Subsequently, transcription and translation of these genes results in proteins that ultimately are responsible for mediating estrogen’s effects. Alternatively, the complex may induce the production of a specific protein more indirectly through the activation of its transcription factor. In addition, estrogen regulates a plethora of biological processes through the membrane-initiated signaling, i.e., GPR30 pathway. Upon estrogen binding, GPR30 activates heterotrimeric G proteins that stimulate multiple effectors, including production of cyclic adenosine monophosphate (cAMP) as well as steroid receptor coactivator (SRC), a family of nuclear receptor coactivators. The latter pathway in turn activates matrix metalloproteinase (MMP), which cleaves pro-heparin-binding epidermal growth factor-like growth factor (pro-HB-EGF) and promotes a release of free HB-EGF. Subsequently, HB-EGF transactivates epidermal growth factor receptor (EGFR). EGFR activation induces multiple downstream events, including the activation of phospholipase C (PLC), mitogen-activated protein kinase (MAPK), and phosphatidylinositol 3-kinase (PI3K). PLC activation results in intracellular calcium mobilization by inositol triphosphate receptor (IP3R) via the actions of inositol triphosphate (IP3). The activation of MAPK and PI3K stimulates numerous cytosolic pathways and some transcription factors. These estrogen stimulations could induce the transcription of target genes whose promoters do not contain estrogen response elements.
